MNXR203658: reaction in the MetaNetX namespace

Reaction: indoxyl sulfate [side 1] = indoxyl sulfate [side 2]
Mass and charge balanced. Transport between compartments.
Compounds:
- indoxyl sulfate (MNXM1100601; chebi:144643), C8H6NO4S, charge -1, SMILES O=S(=O)([O-])OC1=CNC2=C1C=CC=C2

The same reaction in each source database:
- Rhea 82891: indoxyl sulfate(out) = indoxyl sulfate(in)
